Pathway analysis identifies a network of genes related to lipid metabolism in islets cultured at 5.6 mM glucose concentration
Apoptosis rate and transcriptional response of pancreatic islets exposed to the PPAR gamma agonist Pioglitazone. Rodrigo N Lamounier, et al. Diabetol Metab Syndr. 2013;5:1-1. PMC3598339, F2

Pathway analysis identifies a network of genes related to lipid metabolism in islets cultured at 5.6 mM glucose concentration. The network is displayed graphically as nodes (genes/gene products) and edges (the biological relationships between the nodes). Nodes are displayed using various shapes that represent the functional class of the gene product. The node color indicates up (red)- or down (green)-regulation by Pioglitazone. Edges are displayed with various labels that describe the nature of the relationship between the nodes (A, activation; B, binding; E, expression; I, inhibition; P, phosphorylation; T, transcription). Edges without a label represent binding only. The node Srebf1 was identified by the pathway analysis as part of the network, and its differential gene expression was determined subsequently by qRT-PCR. A total of 15 differentially expressed focus genes were brought into this network with a highly significant score of 30.

Possible Homo sapiens genes, matched automatically to the figure's text: ATP6V1E1, ALDOC, TMEM97, PCSK9, STARD4, SREBF2, PTN, PTEN, ACSS2, PMVK, CDC34, TNF, NSDHL, SNAP91, SREBF1, SCD, AACS, EP300, SGTA, INSIG1, TCF12, INSIG2, FABP4, WNT10B
